Causal activity model. Organism: Mus musculus.

1. activity of Gpr39 [mutant phenotype: PMID 34390690]
   is causally upstream of or within behavior [mutant phenotype: PMID 34390690]

2. activity of Gpr39 [mutant phenotype: PMID 34390690]
   is causally upstream of or within step 3 (response to xenobiotic stimulus) [mutant phenotype: PMID 34390690]

3. response to xenobiotic stimulus
   occurs in: prefrontal cortex [PMID 34390690]

4. activity of Gpr39 [mutant phenotype: PMID 34390690]
   is causally upstream of or within step 5 (response to xenobiotic stimulus) [mutant phenotype: PMID 34390690]

5. response to xenobiotic stimulus
   occurs in: amygdala [PMID 34390690]

Gene products: Gpr39

Model: Gpr39 mouse PMID:34390690